Organism: Mus musculus

Receptors in cell-cell communication lists:
1. Cd44 (CD44 antigen): listed by ConnectomeDB2025; inferred from the human pair; PMID 34328657
2. Itgam (Integrin alpha-M): listed by ConnectomeDB2025; inferred from the human pair; PMID 37311743

Ligand: Siglec15